metconazole
Xenopus laevis, Comparative Toxicogenomics Database, MeSH C000627121

Interactions in context:
- metconazole inhibits the reaction [[6-fluorotestosterone co-treated with Norgestrel] binds to and results in increased activity of AR.L protein] (PMID 33049310)
- metconazole binds to and results in increased activity of ESR1.L protein (PMID 33049310)
- metconazole binds to and results in increased activity of ESR2.L protein (PMID 33049310)
